MNXR129795: licheninase

Reaction: 3-O-beta-Cellotetrasyl-beta-D-glucoside (MNXM166221) + 4-methylumbelliferone (MNXM3866) = 4-Methylumbelliferyl-3-O-beta-cellotetrasyl-beta-D-glucoside (MNXM166431) + H2O (WATER)
Not balanced or not checked.
Compounds:
- 3-O-beta-Cellotetrasyl-beta-D-glucoside (MNXM166221; sabiorkM:25435)
- 4-methylumbelliferone (MNXM3866; chebi:17224), C10H8O3, charge 0, SMILES CC1=CC(=O)OC2=C1C=CC(O)=C2
- 4-Methylumbelliferyl-3-O-beta-cellotetrasyl-beta-D-glucoside (MNXM166431; sabiorkM:25448)
- H2O (WATER; mnx:WATER), H2O, charge 0, SMILES [H]O[H]
EC numbers: 3.2.1.73 (licheninase)

The same reaction in each source database:
- SABIO-RK 10521: H2O + 4-Methylumbelliferyl-3-O-beta-cellotetrasyl-beta-D-glucoside = 4-Methylumbelliferone + 3-O-beta-Cellotetrasyl-beta-D-glucoside
